Reaction: 2 thiosulfate + ubiquinone-8 = tetrathionate + ubiquinol-8
Mass and charge balanced.

The same reaction in each source database:
- ModelSEED: 2 H2S2O3 + Ubiquinone-8 = Tetrathionate + Ubiquinol-8

Names: thiosulfate:quinone oxidoreductase; 1.8.5.2-RXN.c.metaexp.CPD-9956_UBIQUINONE-8; TQO; thiosulfate dehydrogenase (quinone); thiosulfate oxidoreductase, tetrathionate-forming; thiosulfate:6-decylubiquinone oxidoreductase; thiosulphate:quinone oxidoreductase; 1.8.5.2-RXN.e.metaexp.CPD-9956_UBIQUINONE-8
EC numbers: 1.8.5.2 (thiosulfate dehydrogenase (quinone))
Source identifiers: ModelSEED rxn35655, ModelSEED rxn35662
MetaNetX MNXR181024
